2,2',3,3',4,4',5-heptachlorobiphenyl
Catostomus macrocheilus, Comparative Toxicogenomics Database, MeSH C541131

2,2',3,3',4,4',5-heptachlorobiphenyl affects the expression of mRNA:
- ABCG8, AOC1, ARF6, CSDE1, CYB5R3, DPEP1, FAM32A, GLOD4, HSPB7, NFIX, PLA2G3, SLC46A3, TATDN3, TMEM37, TWSG1, WWOX (PMID 24050789)
